MNXR134358: 17alpha-Hydroxypregnenolone:NADP+ 3-oxidoreductase

Reaction: H(+) (MNXM1) + 17alpha-hydroxyprogesterone (MNXM730450) + NADPH (MNXM738702) = NADP(+) (MNXM5) + 17alpha-hydroxypregnenolone (MNXM730460)
Mass and charge balanced.
Compounds:
- H(+) (MNXM1; mnx:PROTON), H, charge 1, SMILES [H+]
- 17alpha-hydroxyprogesterone (MNXM730450; chebi:17252), C21H30O3, charge 0, SMILES CC(=O)[C@@]1(O)CC[C@H]2[C@@H]3CCC4=CC(=O)CC[C@]4(C)[C@H]3CC[C@@]21C
- NADPH (MNXM738702; chebi:57783), C21H26N7O17P3, charge -4, SMILES NC(=O)C1=CN([C@@H]2O[C@H](COP(=O)([O-])OP(=O)([O-])OC[C@H]3O[C@@H](N4C=NC5=C4N=CN=C5N)[C@H](OP(=O)([O-])[O-])[C@@H]3O)[C@@H](O)[C@H]2O)C=CC1
- NADP(+) (MNXM5; chebi:58349), C21H25N7O17P3, charge -3, SMILES NC(=O)C1=CC=C[N+]([C@@H]2O[C@H](COP(=O)([O-])OP(=O)([O-])OC[C@H]3O[C@@H](N4C=NC5=C4N=CN=C5N)[C@H](OP(=O)([O-])[O-])[C@@H]3O)[C@@H](O)[C@H]2O)=C1
- 17alpha-hydroxypregnenolone (MNXM730460; chebi:28750), C21H32O3, charge 0, SMILES CC(=O)[C@@]1(O)CC[C@H]2[C@@H]3CC=C4C[C@@H](O)CC[C@]4(C)[C@H]3CC[C@@]21C
EC numbers: 1.1.1.145 (3beta-hydroxy-Delta(5)-steroid dehydrogenase); 5.3.3.1 (steroid Delta-isomerase)

The same reaction in each source database:
- ModelSEED rxn02386 (17alpha-Hydroxypregnenolone:NADP+ 3-oxidoreductase): NADP + 17alpha-Hydroxypregnenolone = NADPH + H+ + 17alpha-Hydroxyprogesterone
